(R)-Canadine (cpd08622) in ModelSEED biochemistry

formula C20H21NO4, charge 0, mass 339.0; SMILES COc1ccc2c(c1OC)CN1CCc3cc4c(cc3[C@H]1C2)OCO4; InChIKey VZTUIEROBZXUFA-MRXNPFEDSA-N

Synonyms: (13aR)-9,10-dimethoxy-5,8,13,13a-tetrahydro-6H-[1,3]dioxolo[4,5-g]isoquino[3,2-a]isoquinoline

KEGG C11818; MetaCyc R-CANADINE; ChEBI 18146

Formed in:
- NADPH + H+ + 7,8-dihydroberberine => NADP + (R)-Canadine (rxn41597)
Consumed in:
- 2 NADP + (R)-Canadine <=> 2 NADPH + H+ + Berberine (rxn04955, EC 1.5.1.31)